valilactone
organism not stated, Comparative Toxicogenomics Database, MeSH C054478

Valilactone results in decreased activity of protein:
- FASN (PMID 16986934)
